deoxycytidylate 5-hydroxymethyltransferase (EC 2.1.2.8): catalytic mechanism

Deoxycytidylate (dCMP) 5-hydroxymethylase (CH) of bacteriophage T4 catalyses the addition of a protective hydroxymethyl group to cytosine monophosphate as a method of avoiding digestion by the host restriction systems. It requires the presence of methylenetetrahydrofolate (CH2THF).
Reference protein: Deoxycytidylate 5-hydroxymethyltransferase, 42 (P08773) of Enterobacteria phage T4 (Bacteriophage T4)
Reaction: (6R)-5,10-methylenetetrahydrofolate(2-) (CHEBI:15636) + 2'-deoxycytosine 5'-monophosphate(2-) (CHEBI:57566) + water (CHEBI:15377) => 5-hydroxymethyldeoxycytidylate(2-) (CHEBI:57962) + (6S)-5,6,7,8-tetrahydrofolate(2-) (CHEBI:57453)

Mechanism proposal 1 (rating 3 of 3): Glu60 acts through a water molecule to donate a proton to N10 of CH2THF allowing the formation of an imminium ion at the N5 position. This later permits the donation of a methyl group to dCMP. The sulphur atom of Cys148 undergoes nucleophilic attack on the cytosine ring with the aid of Asp179 which donates a proton to the ring. Asp179 subsequently accepts the proton back, initiating attack on the carbon of the imminium ion by C5 of cytosine forming a bridging methyl group between the C5 of cytosine and N5 of THF. Cytosine loses a proton from the C5 position to reform the double bond and at the same time accepts a proton from Asp179. Loss of this proton to Asp179 causes a double bond to be formed at the new bridging methyl with concomitant lysis of the C-THF bond. The pi system is then attacked by water at the new carbon which causes the lysis of the bond to cystine. A loss of a proton from the water results in formation of the product .
Step 1. N10 of CH2THF is protonated by a water molecule which is subsequently reprotonated by Glu60.
Step 2. The 5 membered ring of CH2THF collapses.
Step 3. Cys148 acts as a nucleophile to attack the cytosine ring of dCMP. dCMP then accepts a proton from Asp179.
Step 4. Asp179 abstracts a the proton from the nitrogen of dCMP which triggers the nucleophilic attack on the CH2THF intermediate.
Step 5. There is loss of a proton from the intermediate. This is likely to be lost to the solvent. The intermediate accepts a proton from Asp179.
Step 6. Asp179 abstracts the proton from the nitrogen of the cytosine intermediate. This causes a double bond to be formed at the new bridging methyl with concomitant lysis of the C-THF bond.
Step 7. Water attacks the newly formed double bond which causes the elimination of Cys148.
Step 8. In an inferred step the hydroxyl group is deprotonated to form the product and Glu60 is reprotonated to regenerate the native state of the enzyme.
Chemical components: bimolecular nucleophilic addition, elimination (not covered by the Ingold mechanisms), enzyme-substrate complex formation, inferred reaction step, overall product formed, bimolecular elimination, native state of enzyme regenerated, proton relay, enzyme-substrate complex cleavage, intermediate collapse, decyclisation, heterolysis, overall reactant used, intermediate formation, proton transfer, aromatic unimolecular elimination by the conjugate base
References: Electrostatic guidance of catalysis by a conserved glutamic acid in Escherichia coli dTMP synthase and bacteriophage T4 dCMP hydroxymethylase (PMID:7599133); Evidence from 18O Exchange Studies for an Exocyclic Methylene Intermediate in the Reaction Catalyzed by T4 Deoxycytidylate Hydroxymethylase (PMID:8068692); Crystal structure of deoxycytidylate hydroxymethylase from bacteriophage T4, a component of the deoxyribonucleoside triphosphate-synthesizing complex (PMID:10064578)

Catalytic residues:
- Cys148 (Cys148 in PDB 1b5d chain A, CATH 3.30.572.10): covalently attached, nucleofuge, nucleophile
- Asp179 (Asp179 in PDB 1b5d chain A, CATH 3.30.572.10): electrostatic stabiliser, proton acceptor, proton donor
- Glu60 (Glu60 in PDB 1b5d chain A, CATH 3.30.572.10): electrostatic stabiliser, proton acceptor, proton donor
